# small nucleolar RNA SNOR86
KEGG ortholog K28286
Symbol: SNOR86

## Functional classification
KEGG Orthology (KO) > Brite Hierarchies > Protein families: genetic information processing > Ribosome biogenesis
KEGG Orthology (KO) > Brite Hierarchies > RNA family > Non-coding RNAs
Ribosome biogenesis > Related small nucleolar RNAs > Box H/ACA snoRNAs > SnoRNAs act as guides for pseudouridynation
Non-coding RNAs > Small nucleolar RNA

## Genes in model organisms
Arabidopsis thaliana (thale cress): AT1G06553, AT3G09225

## References
Chen HM and Wu SH. Mining small RNA sequencing data: a new approach to identify small nucleolar RNAs in Arabidopsis. Nucleic Acids Res 37:e69 (2009) doi:10.1093/nar/gkp225
